# Valine--pyruvate aminotransferase (avtA, b3572, UniProt P09053); also called Alanine--valine transaminase, Transaminase C

Organism: Escherichia coli K-12 MG1655
EC: 2.6.1.66
Location: Cytoplasm
General function: Involved in transferase activity
Specific function: L-valine + pyruvate = 3-methyl-2-oxobutanoate + L-alanine

## Reactions
L-Valine + Pyruvic acid => L-Alanine + a-Ketoisovaleric acid

## Metabolites
2-Ketobutyric acid; a-Ketoisovaleric acid; alpha-Ketoisovaleric acid; Hydrogen ion; L-Alanine; L-Valine; Pyruvic acid

## Gene Ontology
Function: binding; catalytic activity; cofactor binding; pyridoxal phosphate binding; transferase activity; transferase activity, transferring nitrogenous groups
Process: biosynthetic process; metabolic process

## References
PMID 9278503, PMID 16738553, PMID 2825136, PMID 16397293, PMID 8041620